Pathway figure: Molecular pathways involved in leptin regulation in adipocytes
Paper: Metabolic Association between Leptin and the Corticotropin Releasing Hormone. Sofia Gioldasi, et al. Endocr Metab Immune Disord Drug Targets. 2019 Apr;19(4):458-466. PMC7360915, F3

Caption: Molecular pathways involved in leptin regulation in adipocytes. 4E-BP1, eukaryotic translation initiation factor 4E-binding protein 1; AC, adenylyl cyclase; ADP, adenosine diphosphate; Akt (PKB), protein kinase B; AMP, adenosine monophosphate; AMPK, AMP-activated protein kinase; ATP, adenosine triphosphate; cAMP, cyclic AMP; CREB, cAMP response element-binding protein; CRH, corticotropin-releasing hormone; EPAC, guanine nucleotide exchange proteins directly activated by cAMP; ERK, extracellular-signal-regulated kinases; GDP, guanosine diphosphate; GTP, guanosine triphosphate; Gα/β/γ, G-protein alpha, beta, and gamma subunits; IR, insulin receptor; IRS1, insulin receptor substrate 1; MEK1/2, mitogen-activated protein kinase; mTORC1, mammalian target of rapamycin complex 1; PDE, phosphodiesterase; PI3K, phosphoinositide 3-kinase; PKA, protein kinase A; S6K, p70-S6 Kinase 1; UCN, urocortin; β-AR, beta adrenergic receptor. Adapted from [, , , ]. For details see text. The pathway involving CRH is hypothetical and not experimentally proven.
